Reaction: Acetaldehyde + H2O2 + Nitrite <-> H2O + O2 + Nitroethane (SABIO-RK)

Fusarium oxysporum: nitroalkane oxidase (EC 1.7.3.1), Q8X1D8. Source: Reductive half-reaction of nitroalkane oxidase: effect of mutation of the active site aspartate to glutamate (PMID 12741843).
  - Nitroethane + H2O + O2 => Acetaldehyde + Nitrite + H2O2
  - H2O + O2 + Nitroethane => Nitrite + H2O2 + Acetaldehyde; rate law Substrate inhibition; pH 8, 30 °C; kcat 15 ± 1 s^-1, Km(Nitroethane) 0.0023 ± 0.0002 M, concentration(Nitroethane) 0 to 0.07 M, Ki(Nitroethane) 0.025 ± 0.003 M, kcat/Km(Nitroethane) 6300 ± 400 M^-1 s^-1
Fusarium oxysporum: nitroalkane oxidase (EC 1.7.3.1), Q8X1D8. Source: Purification and properties of nitroalkane oxidase from Fusarium oxysporum (PMID 22538).
  - Nitroethane + H2O + O2 => Nitrite + H2O2 + Acetaldehyde; tissue mycelium; cofactor FAD; rate law Michaelis-Menten; pH 8, 37 °C; concentration(FAD) 0.0001 M, Km(Nitroethane) 0.001 M, concentration(Nitroethane) 0 to 0.05 M